Olfr1274 (MGI:MGI:3031108)
GO-CAM causal activity model. Organism: Mus musculus.

Annotated activities:
- Or4x13 acts causally upstream of or within sensory perception of smell [PMID 14611657]
- Or4x13 acts causally upstream of or within G protein-coupled receptor signaling pathway [PMID 14611657]
- Or4x13 has olfactory receptor activity [PMID 14611657]
Other statements:
- Or4x13 (located in membrane) [PMID 14611657]